Organism: Symbiobacterium thermophilum (strain DSM 24528 / JCM 14929 / IAM 14863 / T)

Sub-pathway: 5-amino-1-(5-phospho-D-ribosyl)imidazole from N(2)-formyl-N(1)-(5-phospho-D-ribosyl)glycinamide
Step 1 of 2: Phosphoribosylformylglycinamidine synthase subunit PurL, gene purL (STH2855), UniProt Q67KF8, EC 6.3.5.3
  N(2)-formyl-N(1)-(5-phospho-beta-D-ribosyl)glycinamide + L-glutamine + ATP + H2O = 2-formamido-N(1)-(5-O-phospho-beta-D-ribosyl)acetamidine + L-glutamate + ADP + phosphate + H(+) [RHEA:17129]
  Location: Cytoplasm
  Function: Part of the phosphoribosylformylglycinamidine synthase complex involved in the purines biosynthetic pathway. Catalyzes the ATP-dependent conversion of formylglycinamide ribonucleotide (FGAR) and glutamine to yield formylglycinamidine ribonucleotide (FGAM) and glutamate. The FGAM synthase complex is composed of three subunits. PurQ produces an ammonia molecule by converting glutamine to glutamate. PurL transfers the ammonia molecule to FGAR to form FGAM in an ATP-dependent manner. PurS interacts with PurQ and PurL and is thought to assist in the transfer of the ammonia molecule from PurQ to PurL.
  Evidence for the pathway: by sequence model
Step 1 of 2: Phosphoribosylformylglycinamidine synthase subunit PurQ, gene purQ (STH2856), UniProt Q67KF7, EC 6.3.5.3, 3.5.1.2
  N(2)-formyl-N(1)-(5-phospho-beta-D-ribosyl)glycinamide + L-glutamine + ATP + H2O = 2-formamido-N(1)-(5-O-phospho-beta-D-ribosyl)acetamidine + L-glutamate + ADP + phosphate + H(+) [RHEA:17129]
  L-glutamine + H2O = L-glutamate + NH4(+) [RHEA:15889]
  Location: Cytoplasm
  Function: Part of the phosphoribosylformylglycinamidine synthase complex involved in the purines biosynthetic pathway. Catalyzes the ATP-dependent conversion of formylglycinamide ribonucleotide (FGAR) and glutamine to yield formylglycinamidine ribonucleotide (FGAM) and glutamate. The FGAM synthase complex is composed of three subunits. PurQ produces an ammonia molecule by converting glutamine to glutamate. PurL transfers the ammonia molecule to FGAR to form FGAM in an ATP-dependent manner. PurS interacts with PurQ and PurL and is thought to assist in the transfer of the ammonia molecule from PurQ to PurL.
  Evidence for the pathway: by sequence model
Step 2 of 2: Phosphoribosylformylglycinamidine cyclo-ligase, gene purM (STH2853), UniProt Q67KG0, EC 6.3.3.1
  2-formamido-N(1)-(5-O-phospho-beta-D-ribosyl)acetamidine + ATP = 5-amino-1-(5-phospho-beta-D-ribosyl)imidazole + ADP + phosphate + H(+) [RHEA:23032]
  Location: Cytoplasm
  Evidence for the pathway: by sequence model

Sub-pathway: 5-formamido-1-(5-phospho-D-ribosyl)imidazole-4-carboxamide from 5-amino-1-(5-phospho-D-ribosyl)imidazole-4-carboxamide (10-formyl THF route)
Step 1 of 1: Bifunctional purine biosynthesis protein PurH, gene purH (STH2850), UniProt Q67KG3, EC 2.1.2.3, 3.5.4.10
  (6R)-10-formyltetrahydrofolate + 5-amino-1-(5-phospho-beta-D-ribosyl)imidazole-4-carboxamide = 5-formamido-1-(5-phospho-D-ribosyl)imidazole-4-carboxamide + (6S)-5,6,7,8-tetrahydrofolate [RHEA:22192]
  IMP + H2O = 5-formamido-1-(5-phospho-D-ribosyl)imidazole-4-carboxamide [RHEA:18445]
  Evidence for the pathway: by sequence model

Sub-pathway: IMP from 5-formamido-1-(5-phospho-D-ribosyl)imidazole-4-carboxamide
Step 1 of 1: Bifunctional purine biosynthesis protein PurH, gene purH (STH2850), UniProt Q67KG3, EC 2.1.2.3, 3.5.4.10
  (6R)-10-formyltetrahydrofolate + 5-amino-1-(5-phospho-beta-D-ribosyl)imidazole-4-carboxamide = 5-formamido-1-(5-phospho-D-ribosyl)imidazole-4-carboxamide + (6S)-5,6,7,8-tetrahydrofolate [RHEA:22192]
  IMP + H2O = 5-formamido-1-(5-phospho-D-ribosyl)imidazole-4-carboxamide [RHEA:18445]
  Evidence for the pathway: by sequence model

Pathway: IMP biosynthesis via de novo pathway (purine metabolism) in Symbiobacterium thermophilum (strain DSM 24528 / JCM 14929 / IAM 14863 / T).
